sterol 24-C-methyltransferase
KEGG ortholog K00559
Symbol: SMT1, ERG6
EC: 2.1.1.41

Reactions catalysed
  S-Adenosyl-L-methionine + Zymosterol <=> S-Adenosyl-L-homocysteine + Fecosterol (R04427)
  Cycloartenol + S-Adenosyl-L-methionine <=> 24-Methylidenecycloartanol + S-Adenosyl-L-homocysteine (R07481)

Pathways
  Steroid biosynthesis (map00100)
  Metabolic pathways (map01100)
  Biosynthesis of secondary metabolites (map01110)

Modules
  Ergocalciferol biosynthesis, FPP => ergosterol/ergocalciferol (M00102)
  Phytosterol biosynthesis, squalene 2,3-epoxide => campesterol/sitosterol (M00917)

Functional classification
  Enzymes > 2. Transferases > 2.1  Transferring one-carbon groups > 2.1.1  Methyltransferases > 2.1.1.41  sterol 24-C-methyltransferase

Genes in model organisms
  Saccharomyces cerevisiae (budding yeast): ERG6
  Arabidopsis thaliana (thale cress): SMT1
  Schizosaccharomyces pombe (fission yeast): erg6
  Oryza sativa japonica (Japanese rice): Smt1-1, 9269350

Cross-references
  COG: COG0500
  GO: 0003838

References
  Jayasimha P and Nes WD. Photoaffinity labeling and mutational analysis of 24-C-sterol methyltransferase defines the AdoMet binding site. Lipids 43:681-93 (2008) doi:10.1007/s11745-008-3198-x
  Ganapathy K et al. Purification, characterization and inhibition of sterol C24-methyltransferase from Candida albicans. Arch Biochem Biophys 505:194-201 (2011) doi:10.1016/j.abb.2010.10.008
  Diener AC et al. Sterol methyltransferase 1 controls the level of cholesterol in plants. Plant Cell 12:853-70 (2000) doi:10.1105/tpc.12.6.853
